Ndc80 (MGI:MGI:1914302)
GO-CAM causal activity model. Organism: Mus musculus.

Annotated activities:
- Ndc80 acts causally upstream of or within skeletal muscle satellite cell proliferation [RNAi: PMID 32483152]
- Ndc80 acts causally upstream of or within mitotic sister chromatid segregation [sequence orthology: GO_REF:0000008]
- Ndc80 has protein binding; input Tfg [physical interaction: PMID 11591653]
Other statements:
- Ndc80 (located in chromosome, centromeric region) [sequence orthology: GO_REF:0000008]
- Ndc80 (located in kinetochore) [direct assay: PMID 32483152]
- Ndc80 (located in nucleus) [sequence orthology: GO_REF:0000008]